Mir742 (MGI:MGI:3709840)
GO-CAM causal activity model. Organism: Mus musculus.

Annotated activities:
- Mir742 acts causally upstream of or within female sex differentiation [PMID 23946534]